Caption: The model illustrates the mechanism for the effect of DAPT on modulating F-actin polymerization through PI3K/AKT/Cdc42 signaling by Non-canonical Notch pathway during cancer cell migration. (A) Rac1 and Cdc42 compete each other for G-actin to form different protrusive structures in cell migration. (B) DAPT activates PI3K/AKT/Cdc42 pathway through non-canonical Notch signaling. Activation of Cdc42 enhance its competition with Rac1 to bind with G-actin, which polymerizes spike-like filopodia and inhibits Rac1-based lamellipodia formation, leading to the decrease of force generation at the front of cell and the reduction of cell migration.
Paper: Non-canonical Notch Signaling Regulates Actin Remodeling in Cell Migration by Activating PI3K/AKT/Cdc42 Pathway. Lei Liu, et al. Front Pharmacol. 2019;10:370. PMC6477508, F7
Pathway figure: Model illustrates the mechanism for the effect of DAPT on modulating F-actin polymerization through PI3K/AKT/Cdc42 signaling by Non-canonical Notch pathway during cancer cell migration
